Reactions and enzymes of one metabolic pathway
- phospholipase A2 (EC 3.1.1.4) [Homo sapiens ABHD3, PLA2G1B, PLA2G4A, PLA2G4B, PLA2G4C, PLA2G4D, PLA2G4E, PLA2G4F, PLA2G3, PLA2G5, PLA2G2A, PLA2G2D; Mus musculus Abhd3, Pla2g1b, Pla2g4a, Pla2g4b, Pla2g4c, Pla2g4d, Pla2g4e, Pla2g4f, Pla2g3, Pla2g5, Pla2g2a, Pla2g2c; Saccharomyces cerevisiae S288C LPL1; Escherichia coli K-12 pldA; Arabidopsis thaliana PLA2-ALPHA, PLA2-BETA, PLA2-GAMMA, PLA2-DELTA]; lysophospholipase (EC 3.1.1.5) [Homo sapiens LIPC, ASPG, PLA2G4A, PLA2G4B, PLA2G4C, PLA2G15, PLB1, PNPLA6, PNPLA7, PNPLA8, PLA2G6; Mus musculus Lipc, Aspg, Pla2g4a, Pla2g4b, Pla2g4c, Pla2g15, Plb1, Pnpla6, Pnpla7, Pnpla8, Pla2g6; Saccharomyces cerevisiae S288C NTE1, PLB1, PLB2, PLB3; Escherichia coli K-12 pldB, tesA]: 1,2-dipalmitoyl-phosphatidylcholine + H2O = 1-palmitoyl-glycerophosphocholine + palmitate
   note: natural substrates
   ids: MetaCyc RXN-15065; BRENDA BS364226,BS380831
- 1-acylglycerophosphocholine O-acyltransferase (EC 2.3.1.23) [Homo sapiens LPCAT4, MBOAT1, MBOAT2, LPCAT3, LPCAT1, LPCAT2, PRDX6; Mus musculus Lpcat4, Mboat1, Mboat2, Lpcat3, Lpcat1, Lpcat2, Prdx6; Saccharomyces cerevisiae S288C ALE1, SLC1; Arabidopsis thaliana LPEAT1, LPEAT2, LPCAT1, LPCAT2]; 2-acylglycerophosphocholine O-acyltransferase (EC 2.3.1.62) [Homo sapiens LPGAT1; Mus musculus Lpgat1]: 1-palmitoyl-2-lysophosphatidylcholine + palmitoyl-CoA = CoA + 1,2-dipalmitoylphosphatidylcholine
   note: natural substrates
   ids: MetaCyc RXN-15066; SABIO-RK 12156; BRENDA BS375559,BS389502
- phospholipid:diacylglycerol acyltransferase (EC 2.3.1.158) [Saccharomyces cerevisiae S288C LRO1; Arabidopsis thaliana PDAT1, PDAT2]: phosphatidylcholine + 1,2-diacylglycerol = 2-lysophosphatidylcholine + triacylglycerol
   note: natural substrates, generic
   ids: MetaCyc RXN-1641; BRENDA BS398117
Gene names in square brackets are Swiss-Prot proteins with that EC number.

Pathway: phospholipid remodeling (phosphatidylcholine, yeast) (MetaCyc pathway; reactions matched in BKMS-react)